DNA polymerase III subunit psi (holD, b4372, UniProt P28632)

Organism: Escherichia coli K-12 MG1655
EC: 2.7.7.7
Location: Cytoplasmic
General function: Involved in DNA-directed DNA polymerase activity
Specific function: DNA polymerase III is a complex, multichain enzyme responsible for most of the replicative synthesis in bacteria. This DNA polymerase also exhibits 3' to 5' exonuclease activity. The exact function of the psi subunit is unknown

Reactions:
dATP + DNA <=> Pyrophosphate + DNA
dGTP + DNA <=> Pyrophosphate + DNA
dCTP + DNA <=> Pyrophosphate + DNA
Deoxynucleoside triphosphate + DNA <=> Pyrophosphate

Metabolites:
dATP; dCTP; dGTP; Pyrophosphate; Thymidine 5'-triphosphate

Gene Ontology:
Function: 3'-5' exonuclease activity; catalytic activity; DNA polymerase activity; DNA-directed DNA polymerase activity; exonuclease activity; hydrolase activity; hydrolase activity, acting on ester bonds; nuclease activity; nucleotidyltransferase activity; transferase activity; transferase activity, transferring phosphorus-containing groups
Process: cellular macromolecule metabolic process; DNA metabolic process; DNA replication; macromolecule metabolic process; metabolic process

References:
PMID 9278503, PMID 7610040, PMID 8366044, PMID 14717711, PMID 16738553, PMID 1575709, PMID 8389364, PMID 8505305, PMID 2828880